Pathway figure: Oxidative stress response in ECs
Paper: Endothelial cell dynamics in sepsis-induced acute lung injury and acute respiratory distress syndrome: pathogenesis and therapeutic implications. Xinyu Qiao, et al. Cell Commun Signal. 2024;22(NA). PMC11046830, F3
Text mining of the figure suggests these Homo sapiens genes: NOX4, POLDIP2, NOX5, NLRP3, FES, CAT, MIF

Caption: Oxidative stress response in ECs. Reactive oxygen species (ROS) within ECs primarily originate from mitochondria, NADPH oxidases (NOXs), endothelial nitric oxide synthase (eNOS) uncoupling, and xanthine oxidase (XO). The generation of ROS through various pathways results in the upregulation of ROS expression in ECs, leading to mechanical cell death and disruption of intercellular junctions
